MRPS2: innate immunity interactions
Curated in InnateDB. Organism: Homo sapiens.

- ZNF707 interacts with MRPS2 (physical association). anti tag coimmunoprecipitation, epithelial cell, embryonic kidney cell line, PMID 26186194